Understanding the Oxygen-Sensing Pathway and Its Therapeutic Implications in Diseases
Understanding the Oxygen-Sensing Pathway and Its Therapeutic Implications in Diseases. Chengheng Liao, et al. Am J Pathol. 2020 Aug;190(8):1584-1595. PMC7416076, F1

Schematic review of the hypoxia-inducible factor (HIF) system controlled by oxygen content. Under normoxic conditions, prolyl hydroxylases (PHDs) catalyze the hydroxylation of two proline residues within the oxygen-dependent degradation domain of HIF-α. These hydroxylation modifications allow the von Hippel–Lindau (VHL) E3 ubiquitin ligase complex to bind and catalyzes ubiquitination on HIF-α, which eventually leads to its proteasomal degradation. On the other hand, the factor inhibiting HIF-1 (FIH) catalyzes an additional hydroxylation on the asparagine residue of HIF-α. The asparagine hydroxylation blocks the transcriptional co-activator p300 from binding with HIF-α, thereby inhibiting HIF transcriptional activity. Both PHDs and FIH belong to the 2-oxoglutarate (2-OG)–dependent dioxygenase family that uses oxygen and 2-OG as cosubstrates and Fe(II) as cofactor to catalyze the hydroxylation reaction. Their enzymatic activity can be repressed by some oncogenic metabolic intermediates, such as 2-hydroxyglutarate (2-HG). Under hypoxic conditions, the activity of PHDs and FIH is inhibited because of lack of oxygen. Unhydroxylated HIF-α translocates to the nucleus, forms a complex with HIF-β and p300, and activates transcription of HIF target genes. HRE, hypoxia response element; OH, hydroxide.
